EC 2.3.2.13: protein-glutamine gamma-glutamyltransferase (BRENDA) (part 5 of 15)
Reaction: protein glutamine + alkylamine = protein N5-alkylglutamine + NH3

Choi, K.; Siegel, M.; Piper, J.L.; Yuan, L.; Cho, E.; Strnad, P.; Omary, B.; Rich, K.M.; Khosla, C. Chemistry and biology of dihydroisoxazole derivatives: selective inhibitors of human transglutaminase 2 (2005), Chem. Biol., 12, 469-475.
Organisms: Homo sapiens, Mus musculus
Inhibitors (-): benzyl [(1R)-2-[[(3-bromo-4,5-dihydroisoxazol-5-yl)methyl]amino]-1-(methylamino)-2-oxoethyl]carbamate (irreversible) [Homo sapiens]; N-[(3-bromo-4,5-dihydroisoxazol-5-yl)methyl]-Nalpha-[(2-phenylethoxy)carbonyl]-L-tyrosinamide (irreversible) [Homo sapiens]; N-[(3-bromo-4,5-dihydroisoxazol-5-yl)methyl]-Nalpha-[(naphthalen-2-yloxy)carbonyl]-L-tyrosinamide (irreversible) [Homo sapiens]; N-[(3-bromo-4,5-dihydroisoxazol-5-yl)methyl]-Nalpha-[(pyridin-3-ylmethoxy)carbonyl]-L-tyrosinamide (irreversible) [Homo sapiens]; N-[(3-bromo-4,5-dihydroisoxazol-5-yl)methyl]-Nalpha-[(pyridin-4-ylmethoxy)carbonyl]-L-tyrosinamide (irreversible) [Homo sapiens]; N-[(3-bromo-4,5-dihydroisoxazol-5-yl)methyl]-Nalpha-[[(1,1-dioxido-1-benzothiophen-2-yl)methoxy]carbonyl]-5-hydroxy-L-tryptophanamide (irreversible) [Homo sapiens]; N-[(3-bromo-4,5-dihydroisoxazol-5-yl)methyl]-Nalpha-[[(1,1-dioxido-1-benzothiophen-2-yl)methoxy]carbonyl]-L-tyrosinamide (irreversible) [Homo sapiens]; N-[(3-bromo-4,5-dihydroisoxazol-5-yl)methyl]-Nalpha-[[5-(dimethylamino)naphthalen-2-yl]sulfonyl]-L-tyrosinamide (study on pharmacokinetics, pharmacodynamics, and bioavailability) [Homo sapiens]; Nalpha-[(benzyloxy)carbonyl]-N-[(3-bromo-4,5-dihydroisoxazol-5-yl)methyl]-L-tyrosinamide [Homo sapiens]; Nalpha-[(benzyloxy)carbonyl]-N-[(3-bromo-4,5-dihydroisoxazol-5-yl)methyl]-L-tyrosinamide (study on pharmacokinetics, pharmacodynamics, and bioavailability) [Mus musculus]
Ki: 0.043 mM for N-[(3-bromo-4,5-dihydroisoxazol-5-yl)methyl]-Nalpha-[(naphthalen-2-yloxy)carbonyl]-L-tyrosinamide (pH 9.0, 37°C) [Homo sapiens]; 0.061 mM for N-[(3-bromo-4,5-dihydroisoxazol-5-yl)methyl]-Nalpha-[(2-phenylethoxy)carbonyl]-L-tyrosinamide (pH 9.0, 37°C) [Homo sapiens]; 0.078 mM for N-[(3-bromo-4,5-dihydroisoxazol-5-yl)methyl]-Nalpha-[(pyridin-3-ylmethoxy)carbonyl]-L-tyrosinamide (pH 9.0, 37°C) [Homo sapiens]; 0.079 mM for N-[(3-bromo-4,5-dihydroisoxazol-5-yl)methyl]-Nalpha-[[(1,1-dioxido-1-benzothiophen-2-yl)methoxy]carbonyl]-5-hydroxy-L-tryptophanamide (pH 9.0, 37°C) [Homo sapiens]; 0.081 mM for N-[(3-bromo-4,5-dihydroisoxazol-5-yl)methyl]-Nalpha-[(pyridin-4-ylmethoxy)carbonyl]-L-tyrosinamide (pH 9.0, 37°C) [Homo sapiens]; 0.087 mM for N-[(3-bromo-4,5-dihydroisoxazol-5-yl)methyl]-Nalpha-[[(1,1-dioxido-1-benzothiophen-2-yl)methoxy]carbonyl]-L-tyrosinamide (pH 9.0, 37°C) [Homo sapiens]; 0.11 mM for benzyl [(1R)-2-[[(3-bromo-4,5-dihydroisoxazol-5-yl)methyl]amino]-1-(methylamino)-2-oxoethyl]carbamate (pH 9.0, 37°C) [Homo sapiens]; 0.11 mM for N-[(3-bromo-4,5-dihydroisoxazol-5-yl)methyl]-Nalpha-[[5-(dimethylamino)naphthalen-2-yl]sulfonyl]-L-tyrosinamide (pH 9.0, 37°C) [Homo sapiens]; 0.42 mM for Nalpha-[(benzyloxy)carbonyl]-N-[(3-bromo-4,5-dihydroisoxazol-5-yl)methyl]-L-tyrosinamide (pH 9.0, 37°C) [Homo sapiens]

Biagi, F.; Campanella, J.; Laforenza, U.; Gastaldi, G.; Tritto, S.; Grazioli, M.; Villanacci, V.; Corazza, G.R. Transglutaminase 2 in the enterocytes is coeliac specific and gluten dependent (2006), Dig. Liver Dis., 38, 652-658.
Organisms: Homo sapiens
Protein: coeliac patients and healthy indivuduals
Source tissue: enterocyte (isoform transglutaminase 2, both in patients with coeliac disease and controls. Enzyme is localized to subepithelial layer, lamina propria, and the pericryptal connective issue of all samples. It also binds to surface enterocytes of most untreated, but of few treated, coeliac patients, and shows no epithelial distribution in controls)
Application: medicine (epithelial distribution of tissue transglutaminase is specific for coeliac disease rather than due to a non-specific mucosal inflammation. Epithelial distribution of enzyme is gluten dependent)

Brobey, R.K.; Soong, L. Leishmania species: evidence for transglutaminase activity and its role in parasite proliferation (2006), Exp. Parasitol., 114, 94-102.
Organisms: Leishmania amazonensis
Natural substrates and products: leishmanolysin + alkylamine -> ?; major substrates of enzyme are in the range of 50-75 kDA; myo-inositol-1-phosphate synthase + alkylamine -> ?
Metals and ions: enzyme is dependent on Ca2+
Inhibitors (-): cystamine; iodoacetamide; Monodansylcadaverine; not inhibitory: didansylcadaverine
Source tissue: amastigote (comparable activity in both promastigote and amastigote); promastigote (comparable activity in both promastigote and amastigote)

Wada, F.; Hasegawa, H.; Nakamura, A.; Sugimura, Y.; Kawai, Y.; Sasaki, N.; Shibata, H.; Maki, M.; Hitomi, K. Identification of substrates for transglutaminase in Physarum polycephalum, an acellular slime mold, upon cellular mechanical damage (2007), FEBS J., 274, 2766-2777.
Organisms: Physarum polycephalum
Natural substrates and products: actin + ? -> ?; CBP40 + ? -> ? (a 40 kDa Ca2+-binding protein accumulating most significantly around injured areas); transglutaminase reactions function in response to mechanical injury. Among the substrates are actin, 40 kDa Ca2+-binding protein CBP40, and a 33 kDa protein highly homologous to the eukaryotic adenine nucleotide translocator

Worratao, A.; Yongsawatdigul, J. Purification and characterization of transglutaminase from tropical tilapia (Oreochromis niloticus) (2005), Food Chem., 93, 651-658.
Organisms: Oreochromis niloticus
Substrates and products: monodansylcadaverine + N,N-dimethylcasein -> ?
Metals and ions: Ca2+ (required, optimal concentration 1.25 mM)
Activators (+): dithiothreitol (slight activation at 5 mM)
Inhibitors (-): Ba2+ (10 mM, complete inhibition); Cu2+ (10 mM, complete inhibition); EDTA (10 mM, complete inhibition); EGTA (10 mM, complete inhibition); iodoacetic acid (10 mM, complete inhibition); K+ (1 mM, 41% inhibition); Li+ (10 mM, complete inhibition); Mg2+ (1 mM, complete inhibition); N-ethylmaleimide (10 mM, complete inhibition); Na+ (1 mM, 57% inhibition); p-chloromercuribenzoate (10 mM, complete inhibition); phenyl methyl sulfonyl fluoride (10 mM, complete inhibition); Zn2+ (10 mM, complete inhibition)
Specific activity: 197 µmol/min/mg (pH 7.5, 37°C)
Subunits: x * 85000, SDS-PAGE
Molecular weight: 85000 Da (x * 85000, SDS-PAGE)
pH optimum: 7.5
Temperature optimum: 37-50 °C
pI: 6.53 (isoelectric focusing)

Uma, V.; Geetha, M.; Murugan, V.; Kaliraj, P. Isolation and characterization of recombinant Brugian parasitic transglutaminase (2006), Indian J. Biotechnol., 5, 317-326.
Organisms: Brugia malayi
Subunits: x * 47000, fusion protein with N-terminal His-tag
Molecular weight: 47000 x * 47000, fusion protein with N-terminal His-tag
Application: medicine use of enzyme as a drug target for treatment of human lymohatic filariasis
Names used: BmTGA
Organism: adult female parasite, responsible for human lymohatic filariasis

Sugimura, Y.; Hosono, M.; Wada, F.; Yoshimura, T.; Maki, M.; Hitomi, K. Screening for the preferred substrate sequence of transglutaminase using a phage-displayed peptide library: identification of peptide substrates for TGASE 2 and Factor XIIIA (2006), J. Biol. Chem., 281, 17699-17706.
Organisms: Cavia porcellus, Homo sapiens
Protein: factor XIIIa [Homo sapiens]
Substrates and products: screening of a M13 phage display random peptide library to elucidate primary structures surrounding reactive glutamine residues that are preferred by transglutaminase. Enzyme prefers a sequence like or Q-nonconserved amino acid-nonconserved amino acid-hydrophobic amino acid-WP [Homo sapiens]; screening of a M13 phage display random peptide library to elucidate primary structures surrounding reactive glutamine residues that are preferred by transglutaminase. Enzyme prefers a sequence like Q-nonconserved amino acid-P-hydrophobic amino acid-D(P), Q-nonconserved amino acid-P-hydrophobic amino acid, or Q-nonconserved amino acid-nonconserved amino acid-hydrophobic amino acid-DP [Cavia porcellus]

Wakshlag, J.J.; McNeill, C.J.; Antonyak, M.A.; Boehm, J.E.; Fuji, R.; Balkman, C.E.; Zgola, M.; Cerione, R.A.; Page, R.L. Expression and activity of transglutaminase II in spontaneous tumours of dogs and cats (2006), J. Comp. Pathol., 134, 202-210.
Organisms: Canis lupus familiaris, Felis catus
Protein: comparison of enzyme expression in normal tissue and spontaneous tumours [Canis lupus familiaris, Felis catus]
Source tissue: adrenal gland (prominent expression and activity of isoform TGase II) [Canis lupus familiaris, Felis catus]; bladder (prominent expression and activity of isoform TGase II) [Canis lupus familiaris, Felis catus]; liver (prominent expression and activity of isoform TGase II) [Canis lupus familiaris, Felis catus]; mammary gland (no expression of isoform TGase II in normal mammary tissue and that showing benign hyperplasia, but 44% of mammary carcinomas strongly express isoform TGase II in either a stromal, cellular or combined pattern) [Canis lupus familiaris]; mammary gland (no expression of isoform TGase II in normal mammary tissue and that showing benign hyperplasia, but 83% of mammary carcinomas strongly express isoform TGase II in either a stromal, cellular or combined pattern) [Felis catus]
Application: medicine (no expression of isoform TGase II in normal mammary tissue and that showing benign hyperplasia, but 44% of mammary carcinomas strongly express isoform TGase II in either a stromal, cellular or combined pattern) [Canis lupus familiaris]; medicine (no expression of isoform TGase II in normal mammary tissue and that showing benign hyperplasia, but 83% of mammary carcinomasstrongly express isoform TGase II in either a stromal, cellular or combined pattern) [Felis catus]
Names used: Tgase II [Canis lupus familiaris, Felis catus]

Janiak, A.; Zemskov, E.A.; Belkin, A.M. Cell surface transglutaminase promotes RhoA activation via integrin clustering and suppression of the Src-p190RhoGAP signaling pathway (2006), Mol. Biol. Cell, 17, 1606-1619.
Organisms: Homo sapiens
Protein: recombinant endothelial enzyme
Natural substrates and products: surface tissue transglutaminase amplifies integrin-mediated signaling to RhoA/Rho-associated coiled-coil containing serine/threonine protein kinase ROCK via integrin clustering and down.regulation of the Src-p190RhoGAP regulatory pathway
Localisation: cell surface
Names used: tTG

Yuan, L.; Siegel, M.; Choi, K.; Khosla, C.; Miller, C.R.; Jackson, E.N.; Piwnica-Worms, D.; Rich, K.M. Transglutaminase 2 inhibitor, KCC009, disrupts fibronectin assembly in the extracellular matrix and sensitizes orthotopic glioblastomas to chemotherapy (2007), Oncogene, 26, 2563-2573.
Organisms: Homo sapiens, Mus musculus
Inhibitors (-): KCC009 (inhibition of enzyme and subsequent block of fibronectin assembly in the extracellular matrix of glioblastoma cells) [Homo sapiens]; KCC009 (inhibition of enzyme and subsequent block of fibronectin assembly in the extracellular matrix of glioblastoma cells in vitro and in vivo. KCC009 treatment in mice harboring orthotopic glioblastomas sensitizes the tumors to N,NĀ-bis(2-chloroethyl)-N-nitrosourea chemotherapy) [Mus musculus]
Localisation: extracellular [Mus musculus]; extracellular (colocalization of isoform TG2 and fibronectin in glioblastoma extracellular matrix and secretion of high levels of enzyme and fibronectin by small clusters of invading human glioblastoma cells present in non-neoplastic brain) [Homo sapiens]
Source tissue: anaplastic astrocytoma cell [Mus musculus, Homo sapiens]; brain [Mus musculus, Homo sapiens]; glioblastoma cell (isoform TG2 activity is elevated in glioblastomas compared with non-neoplastic brain) [Mus musculus]; glioblastoma cell (isoform TG2 activity is eleveated in glioblastomas compared with non-neoplastic brain) [Homo sapiens]
Variants: downregulation of enzyme by RNAi in U87MG glioblastoma cells demonstrates decreased assembly of fibronectin in the extracellular matrix [Mus musculus]; downregulation of enzyme by RNAi in U87MG glioblastoma cells demonstrates decreases assembly of fibronectin in the extracellular matrix [Homo sapiens]
Application: medicine (colocalization of isoform TG2 and fibronectin in glioblastoma extracellular matrix and secretion of high levels of enzyme and fibronectin by small clusters of invading human glioblastoma cells present in non-neoplastic brain. Downregulation of enzyme by RNAi in U87MG glioblastoma cells demonstrates decreases assembly of fibronectin in the extracellular matrix. KCC009 inhibits the enzyme and subsequently blocks fibronectin assembly in the extracellular matrix of glioblastoma cells) [Homo sapiens]; medicine (KCC009 treatment in mice harboring orthotopic glioblastomas sensitizes the tumors to N,NĀ-bis(2-chloroethyl)-N-nitrosourea chemotherapy) [Mus musculus]

Robinson, N.J.; Glazier, J.D.; Greenwood, S.L.; Baker, P.N.; Aplin, J.D. Tissue transglutaminase expression and activity in placenta (2005), Placenta, 27, 148-157.
Organisms: Homo sapiens
Protein: isoform tTG
Localisation: extracellular (isoform tTG activity is associated with fibroblast extracellular matrix); membrane (isoform tTG activity is associated with syncytial mircovillus membrane)
Source tissue: placenta (isoform tTG protein and RNA are present in stromal cells and trophoblasts in first trimester and at term, with higher levels later in pregnancy); stromal cell (isoform tTG protein and RNA are present in stromal cells and trophoblasts of placenta in first trimester and at term, with higher levels later in pregnancy); trophoblast (isoform tTG protein and RNA are present in stromal cells and trophoblasts of placenta in first trimester and at term, with higher levels later in pregnancy)
Application: medicine (isoform tTG at the placental syncytial mircovillus membrane is a plausible target of maternal autoantibody action)

Liu, X.Q.; Yang, X.Q.; Xie, F.H.; Song, L.Y.; Zhang, G.Q.; Qian, S.J. On-column refolding and purification of transglutaminase from Streptomyces fradiae expressed as inclusion bodies in Escherichia coli (2007), Protein Expr. Purif., 51, 179-186.
Organisms: Streptomyces fradiae
Protein: Q0GYU0 (expression as inclusion bodies in Escherichia coli)
Variants: prosuction (expression of enzyme as inclusion bodies in Escherichia coli, and purification using an on-column refolding procedure based on cation SP fast flow chromatography. Protein yield is 53%, and 105 mg from 3.2 g wet weight cells, specific activity is 21 U/mg. Refolded protein demonstrates nearly identical abilities compared with native enzyme)
Cloning: cloned into pET21a and overexpressed in Escherichia coli BL21(DE3). The recombinant TGase is formed as inclusion bodies
Purification: recombinant enzyme; recombinant protein expressed as inclusion bodies in Escherichia coli, application of an on-column refolding procedure based on cation SP fast flow chromatography
Names used: TGase

Shweke, N.; Boulos, N.; Jouanneau, C.; Vandermeersch, S.; Melino, G.; Dussaule, J.C.; Chatziantoniou, C.; Ronco, P.; Boffa, J.J. Tissue transglutaminase contributes to interstitial renal fibrosis by favoring accumulation of fibrillar collagen through TGF-beta activation and cell infiltration (2008), Am. J. Pathol., 173, 631-642.
Organisms: Mus musculus
Natural substrates and products: TG2 knockout mice are protected against the development of renal interstitial fibrosis, which is associated with a lesser activation of TGF-beta1 and reduced interstitial inflammation. TG2 plays an important role in the development of renal fibrosis
Application: medicine (inhibition of TG2 may provide a new and important therapeutic target against the progression of renal fibrosis)

Eckert, R.L.; Sturniolo, M.T.; Jans, R.; Kraft, C.A.; Jiang, H.; Rorke, E.A. TIG3: a regulator of type I transglutaminase activity in epidermis (2009), Amino Acids, 36, 739-746.
Organisms: Homo sapiens
Natural substrates and products: type I transglutaminase catalyzes the formation of epsilon-(gamma-glutamyl)lysine bonds and is the key protein responsible for generation of the crosslinks. Tazarotene-induced gene 3 (TIG3) regulates TG1 activity
Names used: TG1; type I transglutaminase

Griffin, M.; Mongeot, A.; Collighan, R.; Saint, R.E.; Jones, R.A.; Coutts, I.G.; Rathbone, D.L. Synthesis of potent water-soluble tissue transglutaminase inhibitors (2008), Bioorg. Med. Chem. Lett., 18, 5559-5562.
Organisms: Homo sapiens
Natural substrates and products: transglutaminase catalyses the crosslinking of proteins by formation of an isopeptide bond between a glutamyl carboxamide in one protein and a lysyl epsilon-amino group of another protein
Substrates and products: biotinyl-5-pentylamine + N,N'-dimethylcasein -> ? (covalent incorporation of biotinyl-5-pentylamine into N,N'-dimethylcasein)
Inhibitors (-): (4R)-1-[(benzyloxy)carbonyl]-4-hydroxy-L-prolyl-6-(dimethylsulfonio)-5-oxo-L-norleucine bromide; 1,3-dimethyl-2-[(2-oxopropyl)thio]-1H-imidazol-3-ium; 1-[(benzyloxy)carbonyl]-L-prolyl-6-(dimethylsulfonio)-5-oxo-L-norleucine bromide; methyl N-[(benzyloxy)carbonyl]-L-phenylalanyl-6-(dimethylsulfonio)-5-oxo-L-norleucinate bromide; N-(phenylcarbonyl)-L-phenylalanyl-6-(dimethylsulfonio)-5-oxo-L-norleucine bromide; N-(tert-butoxycarbonyl)-L-phenylalanyl-6-(dimethylsulfonio)-5-oxo-L-norleucine bromide; N-[(2-phenylethoxy)carbonyl]-L-phenylalanyl-6-(dimethylsulfonio)-5-oxo-L-norleucine bromide; N-[(9H-fluoren-9-ylmethoxy)carbonyl]-L-phenylalanyl-6-(dimethylsulfonio)-5-oxo-L-norleucine bromide; N-[(benzyloxy)carbonyl]-L-alanyl-6-(dimethylsulfonio)-5-oxo-L-norleucine bromide; N-[(benzyloxy)carbonyl]-L-alpha-aspartyl-6-(dimethylsulfonio)-5-oxo-L-norleucine bromide; N-[(benzyloxy)carbonyl]-L-isoleucyl-6-(dimethylsulfonio)-5-oxo-L-norleucine bromide; N-[(benzyloxy)carbonyl]-L-phenylalanyl-5-oxo-6-[(1,3,4,5-tetramethyl-1H-imidazol-3-ium-2-yl)sulfanyl]-L-norleucine; N-[(benzyloxy)carbonyl]-L-phenylalanyl-6-(diethylsulfonio)-5-oxo-L-norleucine; N-[(benzyloxy)carbonyl]-L-phenylalanyl-6-(dimethylsulfonio)-5-oxo-L-norleucine bromide; N-[(benzyloxy)carbonyl]-L-tryptophyl-6-(dimethylsulfonio)-5-oxo-L-norleucine bromide; N-[(benzyloxy)carbonyl]glycyl-6-(dimethylsulfonio)-5-oxo-L-norleucine bromide; N2-[(benzyloxy)carbonyl]-L-lysyl-6-(dimethylsulfonio)-5-oxo-L-norleucine bromide
IC50: 0.003 mM for N-[(benzyloxy)carbonyl]-L-phenylalanyl-5-oxo-6-[(1,3,4,5-tetramethyl-1H-imidazol-3-ium-2-yl)sulfanyl]-L-norleucine; 0.004 mM for 1,3-dimethyl-2-[(2-oxopropyl)thio]-1H-imidazol-3-ium; 0.005 mM for 1-[(benzyloxy)carbonyl]-L-prolyl-6-(dimethylsulfonio)-5-oxo-L-norleucine bromide; 0.005 mM for methyl N-[(benzyloxy)carbonyl]-L-phenylalanyl-6-(dimethylsulfonio)-5-oxo-L-norleucinate bromide; 0.008 mM for N-[(2-phenylethoxy)carbonyl]-L-phenylalanyl-6-(dimethylsulfonio)-5-oxo-L-norleucine bromide; 0.008 mM for N-[(benzyloxy)carbonyl]glycyl-6-(dimethylsulfonio)-5-oxo-L-norleucine bromide; 0.01 mM for N-[(benzyloxy)carbonyl]-L-phenylalanyl-6-(dimethylsulfonio)-5-oxo-L-norleucine bromide; 0.012 mM for N-[(benzyloxy)carbonyl]-L-tryptophyl-6-(dimethylsulfonio)-5-oxo-L-norleucine bromide; 0.018 mM for (4R)-1-[(benzyloxy)carbonyl]-4-hydroxy-L-prolyl-6-(dimethylsulfonio)-5-oxo-L-norleucine bromide; 0.02 mM for N-[(benzyloxy)carbonyl]-L-alanyl-6-(dimethylsulfonio)-5-oxo-L-norleucine bromide; 0.02 mM for N-[(benzyloxy)carbonyl]-L-phenylalanyl-6-(diethylsulfonio)-5-oxo-L-norleucine; 0.028 mM for N-[(benzyloxy)carbonyl]-L-alpha-aspartyl-6-(dimethylsulfonio)-5-oxo-L-norleucine bromide; 0.03 mM for N-[(9H-fluoren-9-ylmethoxy)carbonyl]-L-phenylalanyl-6-(dimethylsulfonio)-5-oxo-L-norleucine bromide; 0.11 mM for N-(phenylcarbonyl)-L-phenylalanyl-6-(dimethylsulfonio)-5-oxo-L-norleucine bromide; 0.15 mM for N2-[(benzyloxy)carbonyl]-L-lysyl-6-(dimethylsulfonio)-5-oxo-L-norleucine bromide; 0.3 mM for N-(tert-butoxycarbonyl)-L-phenylalanyl-6-(dimethylsulfonio)-5-oxo-L-norleucine bromide; 0.35 mM for N-[(benzyloxy)carbonyl]-L-isoleucyl-6-(dimethylsulfonio)-5-oxo-L-norleucine bromide
Names used: TG2; transglutaminase

Juranic, Z.; Radic, J.; Konic-Ristic, A.; Jelic, S.; Mihaljevic, B.; Stankovic, I.; Matkovic, S.; Besu, I.; Gavrilovic, D. Humoral immunoreactivity to gliadin and to tissue transglutaminase is present in some patients with multiple myeloma (2008), BMC Immunol., 9, 22.
Organisms: Homo sapiens
Source tissue: blood serum (enhanced serum immunoreactivity to tTG-2 antigens in some patients with multiple myeloma)
Names used: transglutaminase-2; tTG-2

Harrison, C.A.; Layton, C.M.; Hau, Z.; Bullock, A.J.; Johnson, T.S.; MacNeil, S. Transglutaminase inhibitors induce hyperproliferation and parakeratosis in tissue-engineered skin (2007), Br. J. Dermatol., 156, 247-257.
Organisms: Homo sapiens
Natural substrates and products: pan-transglutaminase inhibition inhibits terminal differentiation of keratinocytes, leading to a hyperproliferative epidermis with parakeratosis and enhanced expression of involucrin and cytokeratins 6 and 16. Expression of the differentiation-associated cytokeratin, cytokeratin 10, is reduced. Basement membrane integrity is also lost as a result of transglutaminase inhibition
Inhibitors (-): 1,3-dimethyl-2-[(2-oxopropyl)thio]imidazolium (pan-transglutaminase inhibition inhibits terminal differentiation of keratinocytes, leading to a hyperproliferative epidermis with parakeratosis and enhanced expression of involucrin and cytokeratins 6 and 16. Expression of the differentiation-associated cytokeratin, cytokeratin 10, is reduced. Basement membrane integrity is also lost as a result of transglutaminase inhibition); N-benzyloxycarbonyl-L-glutaminyl-6-(dimethylsulfonio)-5-oxo-L-norleucine (pan-transglutaminase inhibition inhibits terminal differentiation of keratinocytes, leading to a hyperproliferative epidermis with parakeratosis and enhanced expression of involucrin and cytokeratins 6 and 16. Expression of the differentiation-associated cytokeratin, cytokeratin 10, is reduced. Basement membrane integrity is also lost as a result of transglutaminase inhibition); putrescine (pan-transglutaminase inhibition inhibits terminal differentiation of keratinocytes, leading to a hyperproliferative epidermis with parakeratosis and enhanced expression of involucrin and cytokeratins 6 and 16. Expression of the differentiation-associated cytokeratin, cytokeratin 10, is reduced. Basement membrane integrity is also lost as a result of transglutaminase inhibition)

Kim, D.S.; Park, K.S.; Jeong, K.C.; Lee, B.I.; Lee, C.H.; Kim, S.Y. Glucosamine is an effective chemo-sensitizer via transglutaminase 2 inhibition (2008), Cancer Lett., 273, 243-249.
Organisms: Homo sapiens
Inhibitors (-): glucosamine (the TGase 2 inhibitor, might be an attractive novel target for treatment of malignant cancers)
Source tissue: breast cancer cell (MDA-MB-231 (doxorubicin resistant) human breast cancer cell)
Application: medicine (glucosamine, as a TGase 2 inhibitor, might be an attractive novel target for treatment of malignant cancers)
Names used: TGase 2; transglutaminase 2

Ohtake, Y.; Maruko, A.; Ohishi, N.; Kawaguchi, M.; Satoh, T.; Ohkubo, Y. Effect of retinoic acid on transglutaminase and ornithine decarboxylase activities during liver regeneration (2008), Cell Biochem. Funct., 26, 359-365.
Organisms: Rattus norvegicus
Natural substrates and products: TG2 is related to cell growth at an early stage of liver regeneration after partial hepatectomy, and regulates the growth capacity through down-regulation of the EGF receptor
Source tissue: liver (in regenerating liver enhanced formation of Gln-Lys bonds catalyzed by TG2 leads to reduced DNA synthesis)
Names used: TG2

Kawai, Y.; Wada, F.; Sugimura, Y.; Maki, M.; Hitomi, K. Transglutaminase 2 activity promotes membrane resealing after mechanical damage in the lung cancer cell line A549 (2008), Cell Biol. Int., 32, 928-934.
Organisms: Homo sapiens
Source tissue: A-549 cell (lung cancer cell line A549. After mechanical damage, TGase 2 appears to contribute to membrane resealing)
Names used: TGase 2; transglutaminase 2

Lai, T.S.; Liu, Y.; Tucker, T.; Daniel, K.R.; Sane, D.C.; Toone, E.; Burke, J.R.; Strittmatter, W.J.; Greenberg, C.S. Identification of chemical inhibitors to human tissue transglutaminase by screening existing drug libraries (2008), Chem. Biol., 15, 969-978.
Organisms: Homo sapiens
Protein: recombinantly expressed in Escherichia coli
Inhibitors (-): 2,3-dibromonaphthoquinone (0.015 mM, 41.5% inhibition); 2-aminonaphthoquinone (0.015 mM, 33.4% inhibition); 2-bromo-3-hydroxynaphthoquinone (0.015 mM, 35.4% inhibition); 5-hydroxynaphthoquinone (0.015 mM, 46.1% inhibition); menadione (0.015 mM, 97% inhibition); naphthoquinone (0.015 mM, complete inhibition); vitamin K1 (0.015 mM, 10% inhibition); vitamin K2 (0.015 mM, 75% inhibition)
Names used: TGM2; tissue transglutaminase

Verma, A.; Guha, S.; Wang, H.; Fok, J.Y.; Koul, D.; Abbruzzese, J.; Mehta, K. Tissue transglutaminase regulates focal adhesion kinase/AKT activation by modulating PTEN expression in pancreatic cancer cells (2008), Clin. Cancer Res., 14, 1997-2005.
Organisms: Homo sapiens
Source tissue: pancreatic ductal adenocarcinoma cell line (TG2 expression promotes degradation of PTEN by ubiquitin-proteasomal pathway and results in constitutive activation of focal adhesion kinase/AKT cell survival signaling)
Names used: TG2

Nahrendorf, M.; Aikawa, E.; Figueiredo, J.L.; Stangenberg, L.; van den Borne, S.W.; Blankesteijn, W.M.; Sosnovik, D.E.; Jaffer, F.A.; Tung, C.H.; Weissleder, R. Transglutaminase activity in acute infarcts predicts healing outcome and left ventricular remodelling: implications for FXIII therapy and antithrombin use in myocardial infarction (2008), Eur. Heart J., 29, 445-454.
Organisms: Homo sapiens, Mus musculus
Source tissue: myocardium (in the mouse model of coronary ligation, modulation of FXIII activity by therapy impacts myocardial healing) [Mus musculus]; myocardium (transglutaminase factor XIII levels are diminished in patients after infarct rupture. Transglutaminase factor XIII activity peaks on day 3 after myocardial infarction) [Homo sapiens]
Application: medicine (patients with low FXIII plasma levels, which occur naturally after myocardial infarction, may potentially benefit from transient and local augmentation of FXIII activity in the infarct) [Homo sapiens]
Names used: factor XIII [Homo sapiens]; transglutaminase factor XIII [Mus musculus, Homo sapiens]

Hsu, T.C.; Huang, C.Y.; Chiang, S.Y.; Lai, W.X.; Tsai, C.H.; Tzang, B.S. Transglutaminase inhibitor cystamine alleviates the abnormality in liver from NZB/W F1 mice (2008), Eur. J. Pharmacol., 579, 382-389.
Organisms: Mus musculus
Protein: NZB/W F1 mice
Inhibitors (-): cystamine (transglutaminase inhibitor cystamine alleviates the abnormality in liver from NZB/W F1 mice)
Source tissue: liver

Hsu, T.C.; Chiang, S.Y.; Huang, C.Y.; Tsay, G.J.; Yang, C.W.; Huang, C.N.; Tzang, B.S. Beneficial effects of treatment with transglutaminase inhibitor cystamine on macrophage response in NZB/W F1 mice (2007), Exp. Biol. Med. (Maywood), 232, 195-203.
Organisms: Mus musculus
Inhibitors (-): cystamine (significant reduction in TG2 activity in NZB/W F1 mice following cystamine administration)
Application: medicine (therapeutic potential of the transglutaminase 2 inhibitor cystamine in systemic lupus erythematosus)
Names used: TG2; transglutaminase 2

Alford, S.C.; Bazowski, J.; Lorimer, H.; Elowe, S.; Howard, P.L. Tissue transglutaminase clusters soluble A-type ephrins into functionally active high molecular weight oligomers (2007), Exp. Cell Res., 313, 4170-4179.
Organisms: Mus musculus
Natural substrates and products: tissue transglutaminase clusters soluble A-type ephrins into functionally active high molecular weight oligomers. Transglutaminase-mediated oligomerization of soluble ephrin potentially represents a novel mechanism of forward signaling through Eph receptors and may extend the influence of A-type ephrins beyond cell contact mediated signaling
Source tissue: embryo
Names used: tissue transglutaminase

Boros, S.; Wilmarth, P.A.; Kamps, B.; de Jong, W.W.; Bloemendal, H.; Lampi, K.; Boelens, W.C. Tissue transglutaminase catalyzes the deamidation of glutamines in lens betaB(2)- and betaB(3)-crystallins (2008), Exp. Eye Res., 86, 383-393.
Organisms: Sus scrofa
Natural substrates and products: tTG can contribute to the age-related deamidation of glutamine residues of lens crystallins
Source tissue: lens
Names used: tissue transglutaminase; tTG

Shin, D.M.; Jeon, J.H.; Kim, C.W.; Cho, S.Y.; Lee, H.J.; Jang, G.Y.; Jeong, E.M.; Lee, D.S.; Kang, J.H.; Melino, G.; Park, S.C.; Kim, I.G. TGFbeta mediates activation of transglutaminase 2 in response to oxidative stress that leads to protein aggregation (2008), FASEB J., 22, 2498-2507.
Organisms: Homo sapiens
Source tissue: HLE B-3 cell (lens epithelial line. TGFbeta mediates activation of transglutaminase 2 in response to oxidative stress that leads to protein aggregation)
Names used: TGase2; transglutaminase 2

Faverman, L.; Mikhaylova, L.; Malmquist, J.; Nurminskaya, M. Extracellular transglutaminase 2 activates beta-catenin signaling in calcifying vascular smooth muscle cells (2008), FEBS Lett., 582, 1552-1557.
Organisms: Mus musculus
Localisation: extracellular
Source tissue: primary cell (vascular smooth muscle, extracellular TG2 interacts with the low density lipoprotein related protein 5 receptor and activates beta-catenin signaling in VSMCs. These results suggest that TG2 may promote vascular calcification by activating the beta-catenin signaling pathway); vascular smooth muscle (primary cell, extracellular TG2 interacts with the low density lipoprotein related protein 5 receptor and activates beta-catenin signaling in VSMCs. These results suggest that TG2 may promote vascular calcification by activating the beta-catenin signaling pathway)
Names used: TG2; transglutaminase 2

Schmidt, S.; Adolf, F.; Fuchsbauer, H.L. The transglutaminase activating metalloprotease inhibitor from Streptomyces mobaraensis is a glutamine and lysine donor substrate of the intrinsic transglutaminase (2008), FEBS Lett., 582, 3132-3138.
Organisms: Streptomyces mobaraensis, Streptomyces mobaraensis 40847
Substrates and products: Streptomyces subtilisin and TAMEP inhibitor (SSTI) + N-lauroylsarcosine -> ? (TGase mediated biotinylation) [Streptomyces mobaraensis, Streptomyces mobaraensis 40847]
Localisation: extracellular [Streptomyces mobaraensis]
Names used: TGase [Streptomyces mobaraensis]

Cui, L.; Du, G.; Zhang, D.; Liu, H.; Chen, J. Purification and characterization of transglutaminase from a newly isolated Streptomyces hygroscopicus (2007), Food Chem., 105, 612-618.
Organisms: Streptomyces hygroscopicus, Streptomyces hygroscopicus WSH03-13
Protein: WSH03-13 [Streptomyces hygroscopicus, Streptomyces hygroscopicus WSH03-13]
Substrates and products: N-carboxybenzoyl-L-glutaminyl-glycine + hydroxylamine -> hydroxamate + ? [Streptomyces hygroscopicus, Streptomyces hygroscopicus WSH03-13]
Activators (+): ethanol (enzyme activity is slightly elevated at a lower concentration of ethanol at 25°C. With increasing ethanol concentration, the enzyme activity decreases, and in the presence of 50% ethanol the enzyme activity is almost lost after incubation for 30 min at 25°C) [Streptomyces hygroscopicus]
Inhibitors (-): 5,5'-dithiobis (2-nitrobenzoic acid) [Streptomyces hygroscopicus]; Cu2+ (5 mM CuSO4, 91% inhibition) [Streptomyces hygroscopicus]; Hg2+ (5 mM HgCl2, 94% inhibition) [Streptomyces hygroscopicus]; the enzyme is not inhibited by ethylenediaminetetraacetic acid, Na+, K+, Ca2+, Mg2+, Ba2+, Mn2+ and Co2+ [Streptomyces hygroscopicus]; Pb2+ (5 mM Pb(CH3COO)2, 80% inhibition) [Streptomyces hygroscopicus]; Zn2+ (5 mM ZnSO4, 95% inhibition) [Streptomyces hygroscopicus]
KM: 0.05469 mM for N-carboxybenzoyl-L-glutaminyl-glycine (pH 6.0, 37°C) [Streptomyces hygroscopicus]
Specific activity: 7.6 µmol/min/mg [Streptomyces hygroscopicus]
Source tissue: culture medium [Streptomyces hygroscopicus]
Subunits: x * 38000, SDS-PAGE [Streptomyces hygroscopicus]
Molecular weight: 38000 Da (x * 38000, SDS-PAGE) [Streptomyces hygroscopicus]
pH optimum: 6-7 (hydroxamate formation from N-carboxybenzoyl-L-glutaminyl-glycine and hydroxylamine) [Streptomyces hygroscopicus]
pH range: 5-8 (pH 5.0: about 80% of maximal activity, pH 8.0: about 80% of maximal activity) [Streptomyces hygroscopicus]
Temperature optimum: 37-45 °C (at pH 6.0, hydroxamate formation from N-carboxybenzoyl-L-glutaminyl-glycine and hydroxylamine) [Streptomyces hygroscopicus]
Temperature range: 30-50 °C (at pH 6.0, 30°C: about 70% of maximal activity, 50°C: about 70% of maximal activity) [Streptomyces hygroscopicus]
pH stability: 3.5 (30 min, 50% loss of activity) [Streptomyces hygroscopicus]; 5-8 (30 min, stable at 10°C) [Streptomyces hygroscopicus]; 9 (30 min, 20% loss of activity) [Streptomyces hygroscopicus]
Thermal stability: 30 °C (30 min, pH 6.0, about 10% loss of activity) [Streptomyces hygroscopicus]; 40 °C (30 min, pH 6.0, about 20% loss of activity) [Streptomyces hygroscopicus]; 50 °C (pH 6.0, 30 min, about 45% loss of activity) [Streptomyces hygroscopicus]
Organic solvents: Ethanol (stability is strongly affected by ethanol concentration) [Streptomyces hygroscopicus]
Names used: TGase [Streptomyces hygroscopicus]